RNA1 (SGD:S000004848)
GO-CAM causal activity model. Organism: Saccharomyces cerevisiae S288C.

Annotated activities:
- RNA1 has GTPase activator activity; input GSP1 [direct assay: PMID 7657689]
- RNA1 acts in protein import into nucleus [direct assay: PMID 7657689]
- RNA1 acts in subtelomeric heterochromatin formation [mutant phenotype: PMID 17904525]
- RNA1 acts in RNA import into nucleus [mutant phenotype: PMID 16040803]
- RNA1 acts in tRNA export from nucleus [mutant phenotype: PMID 22008473]
- RNA1 acts in ribosomal subunit export from nucleus [mutant phenotype: PMID 11739405]
- RNA1 has small GTPase binding; input GSP1 [direct assay: PMID 9305944]
Other statements:
- RNA1 (located in cytosol) [direct assay: PMID 8755533]
- RNA1 (located in nucleus) [direct assay: PMID 8755533]